# Ibuprofen and famotidine
KEGG drug D11575
Also called: Duexis (TN)

## Properties
Component: Ibuprofen, Famotidine

## Efficacy
Anti-inflammatory, Antirheumatic

## Diseases
Rheumatoid arthritis
Upper gastrointestinal ulcer

## Products
IBUPROFEN AND FAMOTIDINE (Advanced Rx Pharmacy of Tennessee), IBUPROFEN AND FAMOTIDINE (Advanced Rx of Tennessee), IBUPROFEN AND FAMOTIDINE (Advanced Rx of Tennessee), IBUPROFEN AND FAMOTIDINE (Ascend Laboratories), IBUPROFEN AND FAMOTIDINE (Ascent Pharmaceuticals), IBUPROFEN AND FAMOTIDINE (Asclemed USA), IBUPROFEN AND FAMOTIDINE (Aurobindo Pharma Limited), IBUPROFEN AND FAMOTIDINE (Bryant Ranch Prepack), IBUPROFEN AND FAMOTIDINE (Camber Pharmaceuticals), IBUPROFEN AND FAMOTIDINE (Doc Rx), IBUPROFEN AND FAMOTIDINE (ENDO USA), IBUPROFEN AND FAMOTIDINE (PHOENIX RX LLC), IBUPROFEN AND FAMOTIDINE (PHOENIX RX LLC), IBUPROFEN AND FAMOTIDINE (Preferred Pharmaceuticals), IBUPROFEN AND FAMOTIDINE (REMEDYREPACK), IBUPROFEN AND FAMOTIDINE (Viona Pharmaceuticals), IBUPROFEN AND FAMOTIDINE (Zydus Lifesciences Limited), IBUPROFEN FAMOTIDINE (Direct_Rx)

## Classification
Anatomical Therapeutic Chemical (ATC) classification > M MUSCULO-SKELETAL SYSTEM > M01 ANTIINFLAMMATORY AND ANTIRHEUMATIC PRODUCTS > M01A ANTIINFLAMMATORY AND ANTIRHEUMATIC PRODUCTS, NON-STEROIDS > M01AE Propionic acid derivatives > M01AE51 Ibuprofen, combinations
USP drug classification > Analgesics > Nonsteroidal Anti-inflammatory Drugs > Famotidine/ Ibuprofen

## Comment
ATC code: M01AE51
Product: D11575<US>

## Cross-references
CAS: 1011231-26-7
PubChem: 384585550
